Automatic matches of the figure's words to Homo sapiens gene names (unchecked): MST1, SAV1, LATS2, LATS1, MAPK6, MAPK7, ARHGAP29, RHOA

Caption: Schematic of the Hippo pathway and YAP/TAZ mechanosignaling. When cells encounter a rigid ECM, they respond by adjusting their cytoskeletal tension through integrin-mediated focal adhesions, which link the ECM to the intracellular F-actin cytoskeleton, involving important kinases such as FAK and other adhesion proteins such as Vinculin and Talin. This process leads to an increase in actomyosin tension and a reorganization of the cytoskeleton. Key components such as RhoA and myosin II motors are also required for this tension-mediated restructuring. The modulation of YAP/TAZ nuclear-cytoplasmic shuttling occurs in response to actomyosin tension, which transduces physical cues into cellular signals. The F-actin cytoskeleton also influences the mechanical properties and shape of the nucleus, promoting the nuclear entry of YAP/TAZ by inducing nuclear deformation, facilitated by the stretching of nuclear pore complexes. The Hippo pathway acts as a negative regulator of YAP/TAZ by directly phosphorylating these proteins through LATS1/LATS2 or indirectly by influencing the actin cytoskeleton. Conversely, actomyosin contractility can impact the activity of LATS1/LATS2 through the GTPase RAP2. Finally, compounds that are capable of influencing some stage of this intricate signaling pathway are highlighted in red squares
Paper: Mechanical Properties of Glioblastoma: Perspectives for YAP/TAZ Signaling Pathway and Beyond. Bruno Pontes, et al. Diseases. 2023 Jun;11(2). PMC10296830, F1
Pathway figure: The Hippo pathway and YAP/TAZ mechanosignaling
